MNXR116317: RXN-10094.c

Reaction: NADH + H(+) + 3,6-dichloro-4-methylcatechol = NAD(+) + (1R,2S)-3,6-dichloro-4-methylcyclohexa-3,5-diene-1,2-diol
Mass and charge balanced.
Compounds:
- NADH (MNXM10; chebi:57945), C21H27N7O14P2, charge -2, SMILES NC(=O)C1=CN([C@@H]2O[C@H](COP(=O)([O-])OP(=O)([O-])OC[C@H]3O[C@@H](N4C=NC5=C4N=CN=C5N)[C@H](O)[C@@H]3O)[C@@H](O)[C@H]2O)C=CC1
- H(+) (MNXM1; mnx:PROTON), H, charge 1, SMILES [H+]
- 3,6-dichloro-4-methylcatechol (MNXM9968; metacycM:CPD-10855), C7H6Cl2O2, charge 0, SMILES CC1=C(Cl)C(O)=C(O)C(Cl)=C1
- NAD(+) (MNXM8; chebi:57540), C21H26N7O14P2, charge -1, SMILES NC(=O)C1=CC=C[N+]([C@@H]2O[C@H](COP(=O)([O-])OP(=O)([O-])OC[C@H]3O[C@@H](N4C=NC5=C4N=CN=C5N)[C@H](O)[C@@H]3O)[C@@H](O)[C@H]2O)=C1
- (1R,2S)-3,6-dichloro-4-methylcyclohexa-3,5-diene-1,2-diol (MNXM9775; metacycM:CPD-10857), C7H8Cl2O2, charge 0, SMILES CC1=C(Cl)[C@H](O)[C@H](O)C(Cl)=C1
EC numbers: 1.3.1.119 (chlorobenzene dihydrodiol dehydrogenase)

The same reaction in each source database:
- MetaCyc RXN-10094: (1R,2S)-3,6-dichloro-4-methylcyclohexa-3,5-diene-1,2-diol + NAD+ => 3,6-dichloro-4-methylcatechol + NADH + H+
- ModelSEED rxn20852 (RXN-10094.c): NAD + 2,5-dichlorotoluene dihydrodiol = NADH + H+ + 3,6-dichloro-4-methylcatechol
